EC 3.1.1.4: phospholipase A2 (BRENDA) (part 2 of 22)
Reaction: phosphatidylcholine + H2O = 1-acylglycerophosphocholine + a carboxylate
Substrates and products in Homo sapiens: dioleoyl phosphatidylglycerol + H2O -> ? [Lamura 1997, Franken 1992]; 1,2-dioctanoyl-sn-glycero-3-phosphocholine + H2O -> 1-octanoyl-sn-glycero-3-phosphocholine + octanoate [Han 1997, Franken 1992, Donne-Op den Kelder 1983]; 1-hexadecanoyl-2-(1-pyrenedecanoyl)-glycero-3-phosphocholine + H2O -> 1-hexadecanoyl-glycero-3-phosphocholine + 1-pyrenedecanoate [Han 1997]; 1-hexadecanoyl-2-(1-pyrenedecanoyl)-glycero-3-phosphoethanolamine + H2O -> 1-hexadecanoyl-glycero-3-phosphoethanolamine + 1-pyrenedecanoate [Han 1997]; 1-hexadecanoyl-2-(1-pyrenedecanoyl)-glycero-3-phosphoglycerol + H2O -> 1-hexadecanoyl-glycero-3-phosphoglycerol + 1-pyrenedecanoate [Han 1997]; choline plasmalogen + H2O -> lysoplasmalogen + fatty acid [Yang 1996]; phosphatidylethanolamine + H2O -> 1-acylglycerophosphorylethanolamine + fatty acid [Kawauchi 1994, Sahu 1977]; 1-palmitoyl-2-oleoyl-sn-glycero-3-phosphoethanolamine + H2O -> 1-palmitoyl-2-oleoyl-sn-glycero-3-phosphoglycerol + H2O [Minami 1993]; 1-acyl-2-arachidonoyl-sn-glycerophosphoethanolamine + H2O -> 1-acyl-sn-glycerophosphoethanolamine + arachidonic acid [Rehfeldt 1993]; phosphatidylcholine + arachidonic acid <=> 1-acyl-2-arachidonoyl-sn-glycero-3-phosphocholine + carboxylic acid [Rehfeldt 1993]; phosphatidylcholine + linoleic acid -> lineoyl phosphatidylcholine [Rehfeldt 1993]; phosphatidylethanolamine + arachidonic acid <=> arachidonoyl phosphatidylethanolamine [Rehfeldt 1993]; phosphatidylethanolamine + linoleic acid -> lineoyl phosphatidylethanolamine + fatty acid [Rehfeldt 1993]; phosphatidylinositol + arachidonic acid -> arachidonoyl phosphatidylinositol + fatty acid [Rehfeldt 1993]; phosphatidylinositol + linoleic acid -> lineoyl phosphatidylinositol + fatty acid [Rehfeldt 1993]; phosphatidylserine + arachidonic acid -> arachidonoyl phosphatidylserine + fatty acid [Rehfeldt 1993]; phosphatidylserine + linoleic acid -> lineoyl phosphatidylserine + fatty acid [Rehfeldt 1993]; 1,2-didecanoyl-sn-glycero-3-phosphocholine + H2O -> 1-decanoyl-sn-glycero-3-phosphocholine + decanoate [Franken 1992]; 1,2-didodecanoyl-sn-glycero-3-phosphocholine + H2O -> 1-decanoyl-sn-glycero-3-phosphocholine + decanoate [Franken 1992]; 1,2-diheptanoyl-sn-glycero-3-phophorylcholine + H2O -> 1-heptanoyl-sn-glycero-3-phophorylcholine + heptanoate [Franken 1992]; 1,2-diheptanoyl-sn-glycero-3-sulfate + H2O -> 1-heptanoyl-sn-glycero-3-sulfate + heptanoate [Franken 1992]; 1,2-dihexanoyl-sn-glycero-3-phosphocholine + H2O -> 1-hexanoyl-sn-glycero-3-phosphocholine + hexanoate [Franken 1992]
Substrates and products in Homo sapiens: 1,2-dilauroyl-sn-glycero-3-phosphocholine + H2O -> 1-lauroyl-sn-glycero-3-phosphocholine + laureate [Franken 1992]; 1,2-dimyristoyl-sn-phosphatidylcholine + H2O -> 1-myristoyl-phosphorylcholine + myristic acid [Franken 1992, Sahu 1977]; 1,2-dinonanoyl-sn-glycero-3-phosphocholine + H2O -> 1-nonanoyl-sn-glycero-3-phosphocholine + nonanoate [Franken 1992]; 1,2-dioctanoyl-sn-glycero-3-phosphoglycol + H2O -> 1-octanoyl-sn-glycero-3-phosphoglycol + octanoate [Franken 1992]; 1,2-dioleoyl-sn-phosphatidylcholine + H2O -> 1-oleoyl-sn-phosphatidylcholine + oleate [Franken 1992]; 1,2-dioleoyl-sn-phosphatidylethanolamine + H2O -> 1-oleoyl-sn-phosphatidylethanolamine + oleic acid [Franken 1992]; 1-acyl-2-linoleoyl-3-phosphoethanolamine + H2O -> 1-acyl-3-phosphoethanolamine + linolic acid [Franken 1992, Takayama 1991]; rac-1,2-dihexanoyldithiopropyl-3-phosphocholine + H2O -> ? [Franken 1992]; 1-acyl-2-arachidonoyl-glycerophosphocholine + H2O -> 1-acyl-glycerophosphocholine + arachidonic acid [Takayama 1991]; 1-acyl-2-arachidonoyl-sn-glycero-3-phosphoethanolamine + H2O -> 1-acyl-sn-glycero-3-phosphoethanolamine + arachidonic acid [Takayama 1991]; 1-acyl-2-linoleoyl-glycerophosphocholine + H2O -> 1-acyl-glycerophosphocholine + linolic acid [Takayama 1991]; 1,2-dipalmitoyl-phosphatidylethanolamine + H2O -> 1-palmitoyl-phosphatidylethanolamine + palmitic acid [Sahu 1977]; 1-oleoyl-2-palmitoyl-phosphatidylcholine + H2O -> 1-oleoyl-phosphatidylcholine + palmitic acid [Sahu 1977]; diarachidonylphosphatidylcholine + H2O -> arachidonylphosphatidylcholine + arachidonic acid [Sahu 1977]; phosphatidylglycerol + H2O -> 1-acylglycerol + fatty acid [Sahu 1977]; 1,2-dipalmitoyl-sn-glycero-3-phosphorylcholine + H2O -> 1-palmitoyl-sn-glycero-3-phosphorylcholine + palmitic acid (in mixed micelles with Triton X-100) [Winstead 2000]; 1-palmitoyl-2-arachidonoyl-sn-glycero-3-phosphorylcholine + H2O -> 1-palmitoyl-sn-glycero-3-phosphorylcholine + arachidonic acid (in mixed micelles with Triton X-100) [Winstead 2000]; 1,2-dipalmitoyl-sn-glycero-3-phosphocholine + H2O -> 1-palmitoyl-sn-glycero-3-phosphocholine + palmitic acid [Shin 2002]; 1-palmitoyl-2-linoleoyl-sn-glycero-3-phosphocholine + H2O -> 1-palmitoyl-sn-glycero-3-phosphocholine + linolic acid [Shin 2002]; 1-stearoyl-2-arachidonoyl-sn-glycero-3-phosphocholine + H2O -> 1-stearoyl-sn-glycero-3-phosphocholine + arachidonic acid (preferred substrate) [Shin 2002]; enzyme has higher phospholipase activity than PLA2 activity, sequentially hydrolyzes fatty acid from the sn-2 and sn-1 positions of phosphatidylcholine [Stewart 2002]
Substrates and products in Homo sapiens: DBPA + H2O -> ? (fluorogenic Dabcyl- and BODIPY-containing phospholipd-analogue) [Rose 2006]; DBPC + H2O -> ? (fluorogenic Dabcyl- and BODIPY-containing phospholipd-analogue) [Rose 2006]; DBPE + H2O -> ? (fluorogenic Dabcyl- and BODIPY-containing phospholipd-analogue) [Rose 2006]; DBPG + H2O -> ? (fluorogenic Dabcyl- and BODIPY-containing phospholipd-analogue) [Rose 2006]; preference of substrates in decreasing order: phosphatidylglycerols, phosphatidylcholines, phosphatidylethanolamines, phosphatidic acids [Rose 2006]; 1,2-bis-(10-pyrenedecanoyl)-sn-glycero-3-phosphocholine + H2O -> 1-(10-pyrenedecanoyl)-glycero-3-phosphocholine + 10-pyrenedecanoate [Pande 2006, Nemec 2006]; 1,2-dipalmitoyl-sn-glycero-3-phosphocholine + H2O -> 1-palmitoyl-sn-glycero-3-phosphorylcholine + palmitate [Pande 2006, Nemec 2006]; 1,2-dipalmitoyl-sn-glycero-3-phosphoglycerol + H2O -> 1-palmitoyl-glycero-3-phosphoglycerol + palmitate [Pande 2006, Nemec 2006]; 1-palmitoyl-2-oleoyl-sn-glycero-3-phosphocholine + H2O -> 1-palmitoyl-sn-glycero-3-phosphocholine + oleate [Pande 2006, Nemec 2006]; 1-palmitoyl-2-oleoyl-sn-glycero-3-phosphoglycerol + H2O -> 1-palmitoyl-sn-glycero-3-phosphorylglycerol + oleate [Pande 2006, Nemec 2006]; 1-palmitoyl-2-stearoyl-dibromo-sn-glycero-3-phosphocholine + H2O -> ? [Pande 2006, Nemec 2006]; structural and functional effects of tryptophans inserted into the membrane-binding and substrate-binding sites of human group IIA phospholipase A2, overview [Nemec 2006]; 1-hexadecyl-2-acetyl-sn-glycero-3-phosphocholine + H2O -> 1-hexadecanoyl-glycero-3-phosphoglycerol + acetate (i.e. PAF or platelet activating factor) [Gora 2006]; 1-palmitoyl-2-arachidonoyl-sn-glycero-3-phosphocholine + H2O -> 1-palmitoyl-glycero-3-phosphocholine + arachidonate [Gora 2006]; 1-palmitoyl-2-oleoyl-sn-glycero-3-phosphocholine + H2O -> 1-palmitoyl-sn-glycero-3-phosphocholine + oleate (preferred substrate) [Gora 2006]; hGX sPLA2 prefers phosphatidylcholine 50fold to 1-alkyl-2-acetyl-sn-glycero-3-phosphocholine as substrate, its hydrolyzing activity towards platelet activating factor rises abruptly when the concentration of the substrate passes through its critical micelle concentration, overview [Gora 2006]; 1,2-dioleoyl-sn-glycerol + H2O -> ? [Hess 2007]; 1-stearoyl-2-arachidonoyl-sn-glycero-3-phosphocholine + H2O -> 1-stearoyl-sn-glycero-3-phosphocholine + arachidonate [Hess 2007]; 1-acyl-2-arachidonoyl-sn-glycerol phosphoethanolamine + H2O -> 1-acyl-sn-glycerol phosphoethanolamine + arachidonate (radiolabeled substrate) [Moon 2007]
Substrates and products in Homo sapiens: long chain oxidized phosphatidylcholines represent quantitatively the most abundant phosphatidylcholine products of LDL oxidation, although they are less efficient as substrates for Lp-PLA2 than are the short chain oxidized phosphoatidylcholines [Davis 2007]; phosphatidylcholine + H2O -> 1-acylglycerophosphocholine + a carboxylate (substrate is derived from human carotid artery plaques) [Davis 2007]; (+/-)-3-O-(4-cyanomethylphenyl)-1,2-O-di-n-heptylglycerol + H2O -> ? [Touaibia 2007]; (+/-)-3-O-(4-hydroxymethylphenyl)-1,2-O-di-n-heptylglycerol + H2O -> ? [Touaibia 2007]; 1,2-dithio-heptanoylphosphatidylcholine + H2O -> ? (detection of reaction product with 5,5'-dithio-bis-(2-nitrobenzoic acid)) [Kim 2007]; phosphatidylcholine + H2O -> 1-acylglycerophosphocholine + a carboxylate [Ho 2009]; pigment epithelium-derived 6 + H2O -> ? (i.e. PED6, a synthetic substrate) [Ho 2009]; 1,2-dipalmitoyl-sn-glycero-3-phosphorylcholine + H2O -> ? [Wu 2009]; 1,2-dioleoyl-sn-glycerol + H2O -> 1-oleoyl-sn-glycerol + oleic acid [Fritsche 2008]; 1-stearoyl-2-arachidonoyl-sn-glycero-3-phosphocholine + H2O -> 1-stearoyl-sn-glycero-3-phosphocholine + arachidonic acid [Fritsche 2008, Arnsmann 2017]; fatty acyl-CoA is a substrate for GVIA iPLA2, The active site serine of the GVIA iPLA2 lies within a lipase consensus sequence Gly-X-Ser519-X-Gly. The group IVA PLA2 isozyme is specific for phospholipids containing arachidonic acid in the sn-2 position, substrate binding involving the C2 domain, the specific site in the C2 domain consists of Arg57, Lys58, and Arg59, structure, overview. The GVIA PLA2 contains multiple ankyrin repeats which may be important in mediating protein-protein interactions [Burke 2009a]; sPLA2-IIA activity assays using the fluorescent probe ADIFAB, which consists of an acrylodan derivative of rat intestinal fatty acid binding protein that exhibits a shift in fluorescence upon binding to long-chain native fatty acids [Monti 2009]; 1,2-diheptanoyl phosphatidylcholine + H2O -> 1-heptanoyl-sn-glycerophosphocholine + heptanoic acid [De Luca 2009]; inhibitor plus phospholipid vesicles cause a decreases at the C2 domain as well as charged residues on the putative membrane binding surface of the catalytic domain revealing the binding sites of the enzyme to the lipid surface, hypothetical model of initial membrane binding before lid opening, overview [Burke 2008]; 1,2-di-O-hexadecyl-sn-glycerol-3-phosphocholine + H2O -> 1-O-hexadecyl-sn-glycero-3-phosphocholine + hexadecanoate [Tian 2008]
Substrates and products in Homo sapiens: 1-stearoyl-2-arachidonoyl-sn-glycero-3-phosphocholine + H2O -> 1-stearoyl-sn-glycero-3-phosphocholine + arachidonate (1-stearoyl-2-[14C]arachidonoyl-sn-glycero-3-phosphocholine) [Tian 2008]; Ser727 is not directly involved in either membrane binding or catalytic steps [Tian 2008]; 1,2-dipalmitoyl-sn-glycero-3-phosphoethanolamine-N-(lissamine rhodamine B sulfonyl) + H2O -> 1-palmitoyl-sn-glycero-3-phosphoethanolamine-N-(lissamine rhodamine B sulfonyl) + palmitic acid [Tucker 2009]; 1-palmitoyl-2-arachidonyl-sn-glycero-3-phosphocholine + H2O -> 1-palmitoyl-sn-glycero-3-phosphocholine + arachidonic acid [Tucker 2009]; 1-stearoyl-2-arachidonyl-phosphatidylinositol 4,5-bisphosphate + H2O -> 1-stearoyl-sn-glycero-3-phosphoinositol 4,5-bisphosphate + arachidonic acid [Tucker 2009]; interfacial binding and kinetics of cPLA2 and its phosphorylated forms in vitro, lipid vesicle formation, overview [Tucker 2009]; 1-hexadecanoyl-2-(10-(1-pyrene)decanoyl)-sn-glycero-3-phosphoglycerol + H2O -> 1-hexadecanoyl-sn-glycero-3-phosphoglycerol + 10-(1-pyrene)decanoic acid [Souza 2008]; 4-nitro-3-octanoyloxy-benzoic acid + H2O -> ? [Souza 2008]; (R)-1,2-dipalmitoyl-sn-glycero-3-phosphocholine + H2O -> ? (enzyme adsorbs to monolayers of L-alpha-1,2-dipalmitoyl-sn-glycero-3-phosphocholine, leading to hydrolysis of the monlayer) [Methot 2008]; 1-palmitoyl-2-(10-pyrenyldecanoyl)-sn-glycero-3-phosphate + H2O -> 10-pyrenyldecanoic acid + 1-palmitoyl-sn-glycero-3-phosphate [Boukli 2008]; 1-palmitoyl-2-arachidonoylglycerophosphocholine + H2O -> 1-palmitoyl-glycerophosphorylcholine + arachidonic acid (GIVA cPLA2 substrate and GIVA iPLA2) [Barbayianni 2009]; dipalmitoyl-phosphatidylcholine + H2O -> 1-palmitoyl-glycerophosphocholine + palmitic acid (GIVA iPLA2 and GV sPLA2) [Barbayianni 2009]; 1-palmitoyl-sn-glycerol-3-phosphocholine + H2O -> ? [Wang 2010]; oxidized high density lipoprotein + H2O -> ? [Wang 2010]; oxidized low density lipoprotein + H2O -> ? [Wang 2010]; platelet activating factor + H2O -> lyso-platelet activating factor [Wang 2010]; 1,2-bis-(4,4-difluoro-5,7-dimethyl-4-bora-3a,4a-diaza-s-indacene-3-undecanoyl)-sn-glycero-3-phosphocholine + H2O -> ? [Chalbot 2009]; 1,2-dioleoyl-L-alpha-phosphatidylcholine + H2O -> ? [Chalbot 2009]; phospholipids + H2O -> ? (Lp-PLA2 rapidly degrades oxidatively modified phospholipids in modified low density lipoprotein leading to formation of proinflammatory and cytotoxic products (i.e. lysophosphatidylcholine) and oxidized nonesterified fatty acids) [Garcia-Garcia 2009]
Substrates and products in Homo sapiens: 14C-oleate radio-labelled Escherichia coli membrane used as substrate [Dharmappa 2010]; phosphorylation at Ser505 is key for enzyme activity and lipid droplets formation [Gubern 2008]; arachidonyl thio-PC + H2O -> arachidonic acid + (7R)-4-hydroxy-N,N,N-trimethyl-7-sulfanyl-3,5,9-trioxa-4-phosphapentacosan-1-aminium 4-oxide [Ayilavarapu 2010]; 1-palmitoyl-2-arachidonyl-phosphatidylcholine + H2O -> ? [Meliton 2010]; active splice forms of the enzyme GIVA-1 PLA2 and GIVA-2 PLA2 are composed of 7-8 ankyrin repeats, a linker region and a catalytic domain, uses a serine in the active site to catalyze the cleavage of the sn-2 ester bond [Burke 2009c]; 1,2-bis(heptanoylthio)-glycerophosphocholine + H2O -> ? [Dreiseitel 2009]; L-alpha-dipalmitoyl phosphatidylcholine + H2O -> 1-palmitoyl-sn-glycerophosphocholine + palmitate [Korotaeva 2010]; oxidized palmitoyl arachidonyl phosphatidylcholine + H2O -> ? [Korotaeva 2010]; unilamellar liposomes composed of a 9:1 M ratio of dioleoyl phosphatidylcholine and dioleoyl phosphatidylglycerol, release of fatty acid [Fonseca 2009]; 1-palmitoyl-2-arachidonyl-sn-glycerol-3-phosphocholine + H2O -> ? [Ghomashchi 2010]; 1-palmitoyl-2-oleoyl-phosphatidylcholine + H2O -> ? [Ghomashchi 2010]; 1-palmitoyl-2-oleoyl-phosphatidylethanolamine + H2O -> ? [Ghomashchi 2010]; 1-palmitoyl-2-oleoyl-phosphatidylglycerol + H2O -> ? [Ghomashchi 2010]; 1-palmitoyl-2-oleoyl-phosphatidylinositol + H2O -> ? [Ghomashchi 2010]; 1-palmitoyl-2-oleoyl-sn-glycero-3-phosphate + H2O -> ? [Ghomashchi 2010]; 1-palmitoyl-sn-glycero-3-phosphocholine + H2O -> ? [Ghomashchi 2010]; isoform cPLA2gamma shows no activity with 1-palmitoyl-2-oleoyl-phosphatidylcholine, 1-palmitoyl-2-oleoyl-sn-glycero-3-phosphate, 1-palmitoyl-2-oleoyl-phosphatidylethanolamine, 1-palmitoyl-2-oleoyl-phosphatidylglycerol, and 1-palmitoyl-2-oleoyl-phosphatidylinositol [Ghomashchi 2010]; (2'R,2S)-2,3-dihydroxypropyl 2'-octadecanoyloxy-5'-hexadecyloxy-5'-oxopentan-1'-yl phosphate + H2O -> ? [Madsen 2011]; (2S,2'S,3R)-2,3-dihydroxypropyl 2',3'-octadecanoyloxy-nonadecyl phosphate + H2O -> ? [Madsen 2011]; (2S,2'S,3S)-2,3-dihydroxypropyl 2',3'-octadecanoyloxy-nonadecyl phosphate + H2O -> ? [Madsen 2011]; (R)-1,2-dipalmitoyl-glycero-3-phosphocholine + H2O -> ? [Madsen 2011]; (R)-1,2-dipalmitoyl-glycero-3-phosphoglycerol + H2O -> ? [Madsen 2011]; (R)-1-O-hexadecyl-2-palmitoyl-sn-glycero-3-phoshocholine + H2O -> ? [Madsen 2011]; 1,2-dimyristoyl-sn-glycero-3-phosphocholine + H2O -> 1-myristoyl-sn-glycero-3-phosphocholine + myristic acid [Qiu 2013]
Substrates and products in Homo sapiens: while favorable accommodation of the substrate in the active site greatly contributes to the preferential hydrolysis of arachidonic acid-containing glycerophospholipids by cytosolic phospholipase A2 alphacPLA2alpha also the efflux of the substrate from a bilayer plays a significant role. When the substrate lacks an arachidonic acid residue, efflux from a bilayer appears to be the key rate-limiting step of hydrolysis. Promiscuous binding of the acyl chains of a glycerophospholipid to the active site of cytosolic phospholipase A2 alpha most probably explains why the enzyme has both PLA1 and PLA2 activities [Batchu 2016]; 1,2-dipalmitoyl-sn-phosphatidylcholine + H2O -> 1-palmitoyl-sn-phosphatidylcholine + palmitate (the catalytic site for aiPLA2 activity is an S32-H26-D140 triad) [Fisher 2018]
Metals and ions in Homo sapiens: Ca2+ (structure of Ca2+-binding site) [Dessen 1999]; Ca2+ [Rice 1998, Chen 1998, Akiba 1998, Lamura 1997, Kawauchi 1994, Minami 1993, Franken 1992, Takayama 1991, Sahu 1977, Moon 2007, Simonsen 2008, Souza 2008]; Ca2+ (Ca2+-dependent PLA2-association with cellular membranes at a concentration of 300-500 nM) [Rehfeldt 1993]; Ca2+ (two Ca2+ binding sites, first Ca2+ is strongly bound and essential for enzyme activity, the second binds more weakly and improves the enzymes affinity for lipid-water interfaces) [Donne-Op den Kelder 1983]; Ca2+ (2 adjacent Ca2+-binding sites) [Perisic 1998]; Ca2+ (dependent on) [Gora 2006, Ho 2009]; independence of Ca2+ [Wu 2009]; Ca2+ (required by sPLA2) [Burke 2009a]; Ca2+ independent PLA2, iPLA2s, includes six different types GVIA, GVIB, GVIC, GVID, GVIE, and GVIF PLA2 [Burke 2009a]; Ca2+ (the secretory isozyme is Ca2+-dependent) [Monti 2009]; Ca2+ (required) [Tian 2008]; Ca2+ (calcium, phosphorylation at Ser505 and the putative phosphatidylinositol 4,5-bisphosphate binding site regulate translocation and arachidonic acid release, overview. Influx of extracellular calcium is essential for stable binding of cPLA2alpha to Golgi and arachidonic acid release. phosphatidylinositol 4,5-bisphosphate improves Ca2+ binding by about 2fold) [Tucker 2009]; the enzyme is Ca2+-independent [Baskakis 2008]; Ca2+ (is required for catalytic activity. With increase in the concentration of calcium, increase of recombinant PLA2 activity) [Chalbot 2009]; GIVA PLA2 does not require Ca2+ for catalytic activity [Burke 2009c]; Ca2+ (required for catalysis) [Dreiseitel 2009]; Ca2+ (shows Ca2+-dependent hydrolytic activity) [Fonseca 2009]; not dependent upon Ca2+ [Nevalainen 2010]; Ca2+ (cytosolic isoform PLA2beta action on phosphatidylcholine vesicles displays a requirement for Ca2+ only in the presence of cardiolipin) [Ghomashchi 2010]; Ca2+-independent enzyme [Fisher 2018]
Activators (+) in Homo sapiens: serine (human serine dependent PLA2) [Rice 1998]; ATP (plasmalogen-specific PLA2, activating) [Yang 1996]; phosphate (phosphorylation needed for activity) [Rehfeldt 1993]; deoxycholate [Sahu 1977]; isozyme-specific membrane insertion of secretory phospholipase A2 is controlled by membrane fluidity and is necessary for the full activity of the enzyme, overview [Pande 2006]; the MAPK-dependent enzyme is induced by pigment epithelium-derived factor and activated by phosphorylation at Ser505 [Ho 2009]; 12-O-tetradecanoylphorbol-13-acetate (a protein kinase C agonist, has no effect on Prdx6 expression but leads to about 75% increase in aiPLA2 activity) [Wu 2009]; the JNK inhibitor has no effect on TPA-induced PLA2 activity, either in the intact cells or cell lysate [Wu 2009]; activation of phospholipase A2 by ternary model membranes, mechanism, overview [Simonsen 2008]; Ser727 phosphorylation mediates GIVA PLA2 activity through disruption of the complex formed between annexin A2, p11, and GIVA PLA2, while Ser515 phosphorylation increases in vitro activity of the enzyme 3fold, and may also activate the enzyme through a conformational change [Burke 2009a]; bile acid (bile acids cause sPLA2 activity enhancement, revertible by exogenous surfactant administration, overview. Bile acids are likely to contribute to lung injury, causing surfactant inactivation through the increased sPLA2 activity) [De Luca 2009]; phosphorylation of Ser727 disrupts this inhibitory cPLA2alpha-annexin A2-p11 heterotetramer interaction, thereby activating cPLA2alpha [Tian 2008]; IL-1beta (stimulates transient phosphorylation of cPLA2 in a time-dependent manner) [Lee 2010]; IL-8/CXCL8-induces gIVaPLA2 phosphorylation [Meliton 2010]; activity of the GVIA PLA2 may be regulated through many different mechanisms, including ATP binding, caspase cleavage, calmodulin, and possible ankyrin repeat mediated protein aggregation [Burke 2009c]; free L-alpha-dipalmitoyl phosphatidylcholine (in liposomes) and low density lipoprotein-incorporated L-alpha-dipalmitoyl phosphatidylcholine have no effect on the enzyme activity [Korotaeva 2010]; oxidized palmitoyl arachidonyl phosphatidylcholine (either added to the assay medium as separated liposomes or incorporated in varied amounts into low density lipoprotein progressively enhances the activity of purified sPLA2(IIA)) [Korotaeva 2010]; cardiolipin (cytosolic isoform PLA2beta action on phosphatidylcholine vesicles is activated by anionic phosphoinositides and cardiolipin) [Ghomashchi 2010]
Activators (+) in Homo sapiens: membranes serve as allosteric activators of phospholipase A2, enabling it to extract, bind, and hydrolyze phospholipid substrates [Mouchlis 2015]

References:
[Dessen 1999] Dessen, A.; Tang, J.; Schmidt, H.; Stahl, M.; Clark, J.D.; Seehra, J.; Somers, W.S. Crystal structure of human cytosolic Phospholipase A2 reveals a novel topology and catalytic mechanism (1999), Cell, 97, 349-360.
[Rice 1998] Rice, S.Q.J.; Southan, C.; Boyd, H.F.; Terrett, J.A.; MacPhee, C.H.; Moores, K.; Gloger, I.S.; Tew, D.G. Expression, purification and characterization of a human serine-dependent phospholipase A2 with high specificity for oxidized phospholipids and platelet activating factor (1998), Biochem. J., 330, 1309-1315.
[Chen 1998] Chen, D.; Dennis, E.A. Expression and characterization of human group V phospholipase A2 (1998), Biochim. Biophys. Acta, 1394, 57-64.
[Akiba 1998] Akiba, S.; Dodia, C.; Chen, X.; Fisher, A.B. Characterization of acidic Ca2+-independent phospholipase A2 of bovine lung (1998), Comp. Biochem. Physiol. B, 120, 393-404.
[Lamura 1997] Lamura, E.; Hillier, K.; Kinkaid, A.; Wilton, D. Compartmentalisation and characteristics of a Ca2+-dependent phospholipase A2 in human colon mucosa (1997), Biochem. Pharmacol., 53, 1323-1332.
[Han 1997] Han, S.K.; Lee, B.I.; Cho, W. Bacterial expression and characterisation of human pancreatic phospholipase A2 (1997), Biochim. Biophys. Acta, 1346, 185-192.
[Yang 1996] Yang, H.C.; Farooqui, A.A.; Horrocks, L.A. Characterization of plasmalogen-selective phospholipase A2 from bovine brain (1996), Adv. Exp. Med. Biol., 416, 309-313.
[Kawauchi 1994] Kawauchi, Y.; Takasaki, J.; Matsuura, Y.; Masuho, Y. Preparation and characterization of human rheumatoid arthritic synovial fluid phospholipase A2 produced by recombinant baculovirus-infected cells (1994), J. Biochem., 116, 82-87.
[Minami 1993] Minami, T.; Tojo, H.; Shinomura, Y.; Matsuzawa, Y.; Okamoto, M. Purification and characterization of a phospholipase A2 from human ileal mucosa (1993), Biochim. Biophys. Acta, 1170, 125-130.
[Rehfeldt 1993] Rehfeldt, W.; Resch, K.; Goppelt-Struebe, M. Cytosolic phospholipase A2 from human monocytic cells: characterization of substrate specificity and Ca2+-dependent membrane association (1993), Biochem. J., 293, 255-261.
[Franken 1992] Franken, P.A.; van den Berg, L.; Huang, J.; Gunyuzlu, P.; Lugtigheid, R.B.; Verheij, H.M.; de Haas, G.H. Purification and characterization of a mutant human platelet phospholipase A2 expressed in Escherichia coli (1992), Eur. J. Biochem., 203, 89-98.
[Takayama 1991] Takayama, K.; Kudo, I.; Kim, D.K.; Nagata, K.; Nozawa, Y.; Inoue, K. Purification and characterization of human platelet phospholipase A2 which preferentially hydrolyzes an arachidonoyl residue (1991), FEBS Lett., 282, 326-330.
[Donne-Op den Kelder 1983] Donne-Op den Kelder, G.M.; de Haas, G.H.; Egmond, M.R. Localization of the second calcium ion binding site in porcine and equine phospholipase A2 (1983), Biochemistry, 22, 2470-2478.
[Sahu 1977] Sahu, S.; Lynn, W.S. Characterization of phospholipase A from pulmonary secretions of patients with alveolar proteinosis (1977), Biochim. Biophys. Acta, 489, 307-317.
[Perisic 1998] Perisic, O.; Fong, S.; Lynch, D.E.; Bycroft, M.; Williams, R.L. Crystal structure of a calcium-phospholipid binding domain from cytosolic phospholipase A2 (1998), J. Biol. Chem., 273, 1596-1604.
[Winstead 2000] Winstead, M.V.; Balsinde, J.; Dennis, E.A. Calcium-independent phospholipase A2: structure and function (2000), Biochim. Biophys. Acta, 1488, 28-39.
[Shin 2002] Shin, H.S.; Chin, M.R.; Kim, J.S.; Chung, J.H.; Ryu, C.K.; Jung, S.Y.; Kim, D.K. Purification and characterization of a cytosolic, 42-kDa and Ca2+-dependent phospholipase A2 from bovine red blood cells: its involvement in Ca2+-dependent release of arachidonic acid from mammalian red blood cells (2002), J. Biol. Chem., 277, 21086-21094.
[Stewart 2002] Stewart, A.; Ghosh, M.; Spencer, D.M.; Leslie, C.C. Enzymatic properties of human cytosolic phospholipase A2g (2002), J. Biol. Chem., 277, 29526-29536.
[Rose 2006] Rose, T.M.; Prestwich, G.D. Fluorogenic phospholipids as head group-selective reporters of phospholipase A activity (2006), ACS Chem. Biol., 1, 83-92.
[Pande 2006] Pande, A.H.; Qin, S.; Nemec, K.N.; He, X.; Tatulian, S.A. Isoform-specific membrane insertion of secretory phospholipase A2 and functional implications (2006), Biochemistry, 45, 12436-12447.
[Nemec 2006] Nemec, K.N.; Pande, A.H.; Qin, S.; Bieber Urbauer, R.J.; Tan, S.; Moe, D.; Tatulian, S.A. Structural and functional effects of tryptophans inserted into the membrane-binding and substrate-binding sites of human group IIA phospholipase A2 (2006), Biochemistry, 45, 12448-12460.
[Gora 2006] Gora, S.; Lambeau, G.; Bollinger, J.G.; Gelb, M.; Ninio, E.; Karabina, S. The proinflammatory mediator Platelet Activating Factor is an effective substrate for human group X secreted phospholipase A2 (2006), Biochim. Biophys. Acta, 1761, 1093-1099.
[Hess 2007] Hess, M.; Schulze Elfringhoff, A.; Lehr, M. 1-(5-Carboxy- and 5-carbamoylindol-1-yl)propan-2-ones as inhibitors of human cytosolic phospholipase A2alpha: bioisosteric replacement of the carboxylic acid and carboxamide moiety (2007), Bioorg. Med. Chem., 15, 2883-2891.
[Moon 2007] Moon, T.C.; Quan, Z.; Kim, J.; Kim, H.P.; Kudo, I.; Murakami, M.; Park, H.; Chang, H.W. Inhibitory effect of synthetic C-C biflavones on various phospholipase A2s activity (2007), Bioorg. Med. Chem., 15, 7138-7143.
[Davis 2007] Davis, B.; Koster, G.; Douet, L.J.; Scigelova, M.; Woffendin, G.; Ward, J.M.; Smith, A.; Humphres, J.; Burnand, K.G.; Macphee, C.H.; Postle, A.D. Electrospray ionization mass spectrometry identifies substrates and products of lipoprotein-associated phospholipase A2 in oxidized human low density lipoprotein (2007), J. Biol. Chem., 283, 6428-6437.
[Touaibia 2007] Touaibia, M.; Djimde, A.; Cao, F.; Boilard, E.; Bezzine, S.; Lambeau, G.; Redeuilh, C.; Lamouri, A.; Massicot, F.; Chau, F.; Dong, C.Z.; Heymans, F. Inhibition of secreted phospholipase A2. 4-glycerol derivatives of 4,5-dihydro-3-(4-tetradecyloxybenzyl)-1,2,4-4H-oxadiazol-5-one with broad activities (2007), J. Med. Chem., 50, 1618-1626.
[Kim 2007] Kim, J.O.; Chakrabarti, B.K.; Guha-Niyogi, A.; Louder, M.K.; Mascola, J.R.; Ganesh, L.; Nabel, G.J. Lysis of human immunodeficiency virus type 1 by a specific secreted human phospholipase A2 (2007), J. Virol., 81, 1444-1450.
[Ho 2009] Ho, T.C.; Chen, S.L.; Yang, Y.C.; Lo, T.H.; Hsieh, J.W.; Cheng, H.C.; Tsao, Y.P. Cytosolic phospholipase A2-alpha is an early apoptotic activator in PEDF-induced endothelial cell apoptosis (2009), Am. J. Physiol. Cell Physiol., 296, C273-C284.
[Wu 2009] Wu, Y.; Feinstein, S.I.; Manevich, Y.; Chowdhury, I.; Pak, J.H.; Kazi, A.; Dodia, C.; Speicher, D.W.; Fisher, A.B. Mitrogen-activated protein kinase-mediated phosphorylation of peroxiredoxin 6 regulates its phospholipase A2 activity (2009), Biochem. J., 419, 669-679.
[Fritsche 2008] Fritsche, A.; Elfringhoff, A.S.; Fabian, J.; Lehr, M. 1-(2-Carboxyindol-5-yloxy)propan-2-ones as inhibitors of human cytosolic phospholipase A2alpha: synthesis, biological activity, metabolic stability, and solubility (2008), Bioorg. Med. Chem., 16, 3489-3500.
[Simonsen 2008] Simonsen, A.C. Activation of phospholipase A2 by ternary model membranes (2008), Biophys. J., 94, 3966-3975.
[Burke 2009a] Burke, J.E.; Dennis, E.A. Phospholipase A2 biochemistry (2009), Cardiovasc. Drugs Ther., 23, 49-59.
[Monti 2009] Monti, M.C.; Casapullo, A.; Cavasotto, C.N.; Tosco, A.; Dal Piaz, F.; Ziemys, A.; Margarucci, L.; Riccio, R. The binding mode of petrosaspongiolide M to the human group IIA phospholipase A2: exploring the role of covalent and noncovalent interactions in the inhibition process (2009), Chemistry, 15, 1155-1163.
[De Luca 2009] De Luca, D.; Minucci, A.; Zecca, E.; Piastra, M.; Pietrini, D.; Carnielli, V.P.; Zuppi, C.; Tridente, A.; Conti, G.; Capoluongo, E.D. Bile acids cause secretory phospholipase A2 activity enhancement, revertible by exogenous surfactant administration (2009), Intensive Care Med., 35, 321-326.
[Burke 2008] Burke, J.E.; Hsu, Y.H.; Deems, R.A.; Li, S.; Woods, V.L.; Dennis, E.A. A phospholipid substrate molecule residing in the membrane surface mediates opening of the lid region in group IVA cytosolic phospholipase A2 (2008), J. Biol. Chem., 283, 31227-31236.
[Tian 2008] Tian, W.; Wijewickrama, G.T.; Kim, J.H.; Das, S.; Tun, M.P.; Gokhale, N.; Jung, J.W.; Kim, K.P.; Cho, W. Mechanism of regulation of group IVA phospholipase A2 activity by Ser727 phosphorylation (2008), J. Biol. Chem., 283, 3960-3971.
[Tucker 2009] Tucker, D.E.; Ghosh, M.; Ghomashchi, F.; Loper, R.; Suram, S.; St John, B.; Girotti, M.; Bollinger, J.G.; Gelb, M.H.; Leslie, C.C. Role of phosphorylation and basic residues in the catalytic domain of cytosolic phospholipase A2alpha in regulating interfacial kinetics and binding and cellular function (2009), J. Biol. Chem., 284, 9596-9611.
[Baskakis 2008] Baskakis, C.; Magrioti, V.; Cotton, N.; Stephens, D.; Constantinou-Kokotou, V.; Dennis, E.A.; Kokotos, G. Synthesis of polyfluoro ketones for selective inhibition of human phospholipase A2 enzymes (2008), J. Med. Chem., 51, 8027-8037.
[Souza 2008] Souza, A.D.; Rodrigues-Filho, E.; Souza, A.Q.; Pereira, J.O.; Calgarotto, A.K.; Maso, V.; Marangoni, S.; Da Silva, S.L. Koninginins, phospholipase A2 inhibitors from endophytic fungus Trichoderma koningii (2008), Toxicon, 51, 240-250.
[Methot 2008] Methot, M.; Demers, E.; Bussieres, S.; Desbat, B.; Breton, R.; Salesse, C. Phospholipid monolayer hydrolysis by cytosolic phospholipase A2 gamma and lecithin retinol acyl transferase (2008), Colloids Surf. A Physicochem. Eng. Asp., 321, 147-150.
[Boukli 2008] Boukli, L.; Touaibia, M.; Meddad-Belhabich, N.; Djimde, A.; Park, C.; Kim, J.; Yoon, J.; Lamouri, A.; Heymans, F. Design of new potent and selective secretory phospholipase A2 inhibitors. Part 5: Synthesis and biological activity of 1-alkyl-4-[4,5-dihydro-1,2,4-[4H]-oxadiazol-5-one-3-ylmethylbenz-4'-yl(oyl)] piperazines (2008), Bioorg. Med. Chem., 16, 1242-1253.
[Barbayianni 2009] Barbayianni, E.; Stephens, D.; Grkovich, A.; Magrioti, V.; Hsu, Y.H.; Dolatzas, P.; Kalogiannidis, D.; Dennis, E.A.; Kokotos, G. 2-Oxoamide inhibitors of phospholipase A2 activity and cellular arachidonate release based on dipeptides and pseudodipeptides (2009), Bioorg. Med. Chem., 17, 4833-4843.
[Wang 2010] Wang, W.Y.; Li, J.; Yang, D.; Xu, W.; Zha, R.P.; Wang, Y.P. OxLDL stimulates lipoprotein-associated phospholipase A2 expression in THP-1 monocytes via PI3K and p38 MAPK pathways (2010), Cardiovasc. Res., 85, 845-852.
[Chalbot 2009] Chalbot, S.; Zetterberg, H.; Blennow, K.; Fladby, T.; Grundke-Iqbal, I.; Iqbal, K. Cerebrospinal fluid secretory Ca2+-dependent phospholipase A2 activity is increased in Alzheimer disease (2009), Clin. Chem., 55, 2171-2179.
[Garcia-Garcia 2009] Garcia-Garcia, H.M.; Serruys, P.W. Phospholipase A2 inhibitors (2009), Curr. Opin. Lipidol., 20, 327-332.
[Dharmappa 2010] Dharmappa, K.K.; Mohamed, R.; Shivaprasad, H.V.; Vishwanath, B.S. Genistein, a potent inhibitor of secretory phospholipase A2: a new insight in down regulation of inflammation (2010), Inflammopharmacology, 18, 25-31.
[Gubern 2008] Gubern, A.; Casas, J.; Barcelo-Torns, M.; Barneda, D.; de la Rosa, X.; Masgrau, R.; Picatoste, F.; Balsinde, J.; Balboa, M.A.; Claro, E. Group IVA phospholipase A2 is necessary for the biogenesis of lipid droplets (2008), J. Biol. Chem., 283, 27369-27382.
[Lee 2010] Lee, C.W.; Lee, I.T.; Lin, C.C.; Lee, H.C.; Lin, W.N.; Yang, C.M. Activation and induction of cytosolic phospholipase A2 by IL-1beta in human tracheal smooth muscle cells: role of MAPKs/p300 and NF-kappaB (2010), J. Cell. Biochem., 109, 1045-1056.
[Ayilavarapu 2010] Ayilavarapu, S.; Kantarci, A.; Fredman, G.; Turkoglu, O.; Omori, K.; Liu, H.; Iwata, T.; Yagi, M.; Hasturk, H.; Van Dyke, T.E. Diabetes-induced oxidative stress is mediated by Ca2+-independent phospholipase A2 in neutrophils (2010), J. Immunol., 184, 1507-1515.
[Meliton 2010] Meliton, A.Y.; Munoz, N.M.; Meliton, L.N.; Binder, D.C.; Osan, C.M.; Zhu, X.; Dudek, S.M.; Leff, A.R. Cytosolic group IVa phospholipase A2 mediates IL-8/CXCL8-induced transmigration of human polymorphonuclear leukocytes in vitro (2010), J. Inflamm., 7, 14.
[Burke 2009c] Burke, J.; Dennis, E. Phospholipase A2 structure/function, mechanism, and signaling (2009), J. Lipid Res., 50 Suppl, S237-S242.
[Dreiseitel 2009] Dreiseitel, A.; Korte, G.; Schreier, P.; Oehme, A.; Locher, S.; Hajak, G.; Sand, P.G. sPhospholipase A(2) is inhibited by anthocyanidins (2009), J. Neural Transm., 116, 1071-1077.
[Korotaeva 2010] Korotaeva, A.A.; Samoilova, E.V.; Piksina, G.F.; Prokazova, N.V. Oxidized phosphatidylcholine stimulates activity of secretory phospholipase A2 group IIA and abolishes sphingomyelin-induced inhibition of the enzyme (2010), Prostaglandins Other Lipid Mediat., 91, 38-41.
[Fonseca 2009] Fonseca, R.G.; Ferreira, T.L.; Ward, R.J. Refolding and purification of the human secreted group IID phospholipase A2 expressed as inclusion bodies in Escherichia coli (2009), Protein Expr. Purif., 67, 82-87.
[Nevalainen 2010] Nevalainen, T.J. 1-Cysteine peroxiredoxin: A dual-function enzyme with peroxidase and acidic Ca2+-independent phospholipase A2 activities (2010), Biochimie, 92, 638-644.
[Ghomashchi 2010] Ghomashchi, F.; Naika, G.S.; Bollinger, J.G.; Aloulou, A.; Lehr, M.; Leslie, C.C.; Gelb, M.H. Interfacial kinetic and binding properties of mammalian group IVB phospholipase A2 (cPLA2beta) and comparison with the other cPLA2 isoforms (2010), J. Biol. Chem., 285, 36100-36111.
[Madsen 2011] Madsen, J.J.; Linderoth, L.; Subramanian, A.K.; Andresen, T.L.; Peters, G.H. Secretory phospholipase A2 activity toward diverse substrates (2011), J. Phys. Chem. B, 115, 6853-6861.
[Qiu 2013] Qiu, S.; Lai, L. Tailoring the pH dependence of human non-pancreatic secretory phospholipase A2 by engineering surface charges (2013), Appl. Biochem. Biotechnol., 171, 1454-1464.
[Batchu 2016] Batchu, K.C.; Haenninen, S.; Jha, S.K.; Jeltsch, M.; Somerharju, P. Factors regulating the substrate specificity of cytosolic phospholipase A2-alpha in vitro (2016), Biochim. Biophys. Acta, 1861, 1597-1604 .
[Arnsmann 2017] Arnsmann, M.; Hanekamp, W.; Elfringhoff, A.S.; Lehr, M. Structure-activity relationship studies on 1-(2-oxopropyl)indole-5-carboxylic acids acting as inhibitors of cytosolic phospholipase A2. Effect of substituents at the indole 3-position on activity, solubility, and metabolic stability (2017), Eur. J. Med. Chem., 125, 1107-1114 .
[Fisher 2018] Fisher, A.B. The phospholipase A2 activity of peroxiredoxin 6 (2018), J. Lipid Res., 59, 1132-1147 .
[Mouchlis 2015] Mouchlis, V.D.; Bucher, D.; McCammon, J.A.; Dennis, E.A. Membranes serve as allosteric activators of phospholipase A2, enabling it to extract, bind, and hydrolyze phospholipid substrates (2015), Proc. Natl. Acad. Sci. USA, 112, E516-E525 .